Shared molecular and cellular mechanisms of premature ageing and ageing-associated diseases
Shared molecular and cellular mechanisms of premature ageing and ageing-associated diseases. Nard Kubben, et al. Nat Rev Mol Cell Biol. 2017 Oct;18(10):595-609. PMC6290461, Figure 4 |

Mitochondrial oxidative phosphorylation in ageing and ageing-associated diseases (AADs) is driven by a decrease in insulin-like growth factor 1 (IGF1) signalling, or uncoupling of IGF1 and mTOR signalling resulting from chronic activation of the IGF-1 pathway (indicated by interruption of arrow), and increased activation of mTOR, resulting from impaired AMP-activated protein kinase (AMPK) and sirtuin 1 (SIRT1) signalling. Increased formation of reactive oxygen species (ROS) due to increased mitochondrial activity, decreased levels of antioxidants and decreased PCG1α (peroxisome proliferator-activated receptor-γ co-activator 1α) activity, resulting in impaired mitochondrial biogenesis and turnover, causes damage to DNA, proteins and other macromolecules. Decreased efficiency of DNA repair pathways and proteostasis pathways, including autophagy and ubiquitin–proteasome system (UPS)-mediated degradation of damaged proteins, during (premature) ageing and in AADs further contributes to the deleterious effects of ROS on mitochondrial integrity and cellular homeostasis.
